A compound

## Properties
* Formula: C22H22N2O8. HCl
* Exact mass: 478.1143
* Mol weight: 478.8796

The compound described above: Methacycline hydrochloride
KEGG compound C08029

## Comment
* Same as: D00849

## Cross-references
* CAS: 3963-95-9
* PubChem: 10229
* ChEBI: 6806
* NIKKAJI: J219.963G
